Organism: Methanothrix thermoacetophila (strain DSM 6194 / JCM 14653 / NBRC 101360 / PT) (Methanosaeta thermophila)

Member: 5'-deoxyadenosine deaminase, gene dadD (Mthe_0991), UniProt A0B7V2, EC 3.5.4.41, 3.5.4.31, 3.5.4.4, 3.5.4.28
  5'-deoxyadenosine + H2O + H(+) => 5'-deoxyinosine + NH4(+) [RHEA:42892]
  S-adenosyl-L-homocysteine + H2O + H(+) => S-inosyl-L-homocysteine + NH4(+) [RHEA:20716]
  S-methyl-5'-thioadenosine + H2O + H(+) => S-methyl-5'-thioinosine + NH4(+) [RHEA:25025]
  adenosine + H2O + H(+) => inosine + NH4(+) [RHEA:24408]
  Cofactors: Zn(2+)
  Function: Catalyzes the deamination of three SAM-derived enzymatic products, namely 5'-deoxyadenosine, S-adenosyl-L-homocysteine, and 5'-methylthioadenosine, to produce the inosine analogs. Can also deaminate adenosine. The preferred substrate for this enzyme is 5'-deoxyadenosine, but all these substrates are efficiently deaminated. Likely functions in a S-adenosyl-L-methionine (SAM) recycling pathway from S-adenosyl-L-homocysteine (SAH) produced from SAM-dependent methylation reactions. May also be involved in the recycling of 5'-deoxyadenosine, whereupon the 5'-deoxyribose moiety of 5'-deoxyinosine is further metabolized to deoxyhexoses used for the biosynthesis of aromatic amino acids in methanogens.
  Evidence for the pathway: by sequence model

Sub-pathway: S-adenosyl-L-methionine from L-methionine
Step 1 of 1: S-adenosylmethionine synthase, gene mat (Mthe_0726), UniProt A0B742, EC 2.5.1.6
  L-methionine + ATP + H2O = S-adenosyl-L-methionine + phosphate + diphosphate [RHEA:21080]
  Cofactors: Mg(2+)
  Evidence for the pathway: by sequence model

Pathway: S-adenosyl-L-methionine biosynthesis (amino-acid biosynthesis) in Methanothrix thermoacetophila (strain DSM 6194 / JCM 14653 / NBRC 101360 / PT) (Methanosaeta thermophila).
